Regulon: LiuR regulon
Organism: Roseovarius sp. 217
Source: RegPrecise 3
Regulator type: Transcription factor
Regulation mode: repressor
Size: 7 genes in 1 operons
Method: comparative genomics reconstruction; positions are relative to the first gene's start codon
Biological process: Branched-chain amino acid degradation
Regulator family: MerR
Regulator locus tag: ROS217_11336
Regulog: LiuR - Rhodobacterales

Regulated operons:
Operon liuR-acdH-ROS217_11346-acdA3-PF04828-acdA-acdB
  Site: TCTTACGTCAACTTCAAA at -117 (score 4.6)
  liuR (ROS217_11336): Predicted transcriptional regulator LiuR of leucine degradation pathway, MerR family
  acdH (ROS217_11341): Acyl-CoA dehydrogenase (EC 1.3.99.3)
  ROS217_11346: hypothetical protein
  acdA3 (ROS217_11351): Acyl-CoA dehydrogenase, long-chain specific, mitochondrial precursor (EC 1.3.99.13)
  PF04828 (ROS217_11356): Glutathione S-transferase, unnamed subgroup (EC 2.5.1.18)
  acdA (ROS217_11361): 3-ketoacyl-CoA thiolase (EC 2.3.1.16) @ Acetyl-CoA acetyltransferase (EC 2.3.1.9)
  acdB (ROS217_11366): Enoyl-CoA hydratase [isoleucine degradation] (EC 4.2.1.17) / 3-hydroxyacyl-CoA dehydrogenase (EC 1.1.1.35) / 3-hydroxybutyryl-CoA epimerase (EC 5.1.2.3)
